# darlifarnib
Type: synthetic organic

Targets:
1. farnesyltransferase, CAAX box, subunit beta [FNTB] (inhibitor, inhibition; pIC50 8.0; human)
2. farnesyltransferase, CAAX box, subunit beta [FNTB] (inhibitor, inhibition, selective; pIC50 8.6; human)